Regulon: XCC2209 regulon
Organism: Xanthomonas campestris pv. campestris str. ATCC 33913
Source: RegPrecise 3
Regulator type: Transcription factor
Regulation mode: repressor
Size: 12 genes in 7 operons
Method: comparative genomics reconstruction; positions are relative to the first gene's start codon
Biological process: Sugar utilization
Regulator family: LacI
Regulator locus tag: XCC2209
Regulog: XCC2209 - Xanthomonadales

Regulated operons:
- ugpC. Site: ATGTGAAAACGATTACATGT at -130 (score 5.8). Genes: ugpC (XCC2135): Multiple sugar ABC transporter, ATP-binding protein.
- COG3137. Site: TCATGAAATCGCTTTCACCT at -55 (score 5.5). Genes: COG3137 (XCC3510): Putative salt-induced outer membrane protein.
- COG5368-ugpB-ugpA-ugpE-COG3408. Site: AGATGTAATCGATTACACGA at -31 (score 5.9). Genes: COG5368 (XCC2207): Hypothetical sugar hydrolase; ugpB (XCC2206): Sugar ABC transporter, periplasmic sugar-binding protein; ugpA (XCC2205): Sugar ABC transporter, sugar permease protein 1; ugpE (XCC2204): Sugar ABC transporter, sugar permease protein 2; COG3408 (XCC2203): Hypothetical sugar binding and hydrolysis protein.
- bglX. Site: CCATGTAAACGTTTTCTCAA at -27 (score 5.8). Genes: bglX (XCC3814): Beta-glucosidase (EC 3.2.1.21).
- PF10947. Site: TCATGTAAACGCTTTCAATC at -33 (score 5.6). Genes: PF10947 (XCC4223): hypothetical protein.
- omp2. Site: CAGTGGAATCGATTTCAGCA at -124 (score 5.1). Genes: omp2 (XCC2469): Putative carbohydrate outer membrane transporter, TonB-dependent.
- XCC2209-omp. Sites: ATCTGTAAGCGTTTTCACAA at -107 (score 5.5); GTATGAAAACGCTTACAGTC at -61 (score 5.5). Genes: XCC2209: Transcriptional regulator, LacI family; omp (XCC2208): Putative carbohydrate outer membrane transporter, TonB-dependent.
